Compound: Androstenedione
KEGG compound C00280
Also called: Androst-4-ene-3,17-dione; 4-Androstene-3,17-dione

## Properties
* Formula: C19H26O2
* Exact mass: 286.1933
* Mol weight: 286.41

## Reactions
* Androstenedione + Reduced acceptor + Oxygen <=> Testololactone + Acceptor + H2O (R01833, EC 1.14.99.12)
* 5alpha-Androstane-3,17-dione + Acceptor <=> Androstenedione + Reduced acceptor (R01834, EC 1.3.99.5)
* 5beta-Androstane-3,17-dione + NADP+ <=> H+ + NADPH + Androstenedione (R01835, EC 1.3.1.3)
* Testosterone + NAD+ <=> Androstenedione + NADH + H+ (R01836, EC 1.1.1.239, 1.1.1.51)
* Dehydroepiandrosterone + NAD+ <=> Androstenedione + NADH + H+ (R01837, EC 1.1.1.145, 5.3.3.1)
* Testosterone + NADP+ <=> Androstenedione + NADPH + H+ (R01838, EC 1.1.1.51, 1.1.1.64)
* Androstenedione + [Reduced NADPH---hemoprotein reductase] + Oxygen <=> 19-Hydroxyandrost-4-ene-3,17-dione + [Oxidized NADPH---hemoprotein reductase] + H2O (R01840, EC 1.14.14.14)
* Androstenedione + [Reduced NADPH---hemoprotein reductase] + Oxygen <=> 7alpha-Hydroxyandrost-4-ene-3,17-dione + [Oxidized NADPH---hemoprotein reductase] + H2O (R01842, EC 1.14.14.1)
* 2 Reduced adrenal ferredoxin + Androstenedione + Oxygen + 2 H+ <=> 11beta-Hydroxyandrost-4-ene-3,17-dione + 2 Oxidized adrenal ferredoxin + H2O (R02725, EC 1.14.15.4)
* Androstenedione + NADPH + H+ + Oxygen <=> Testololactone + NADP+ + H2O (R08205, EC 1.14.13.54)
* 17alpha-Hydroxyprogesterone + NADPH + H+ + Oxygen <=> Androstenedione + Acetate + NADP+ + H2O (R08206, EC 1.14.13.54)
* 17alpha-Hydroxyprogesterone + [Reduced NADPH---hemoprotein reductase] + Oxygen <=> Androstenedione + Acetate + [Oxidized NADPH---hemoprotein reductase] + H2O (R08518, EC 1.14.14.32)
* Androstenedione + Acceptor <=> Androsta-1,4-diene-3,17-dione + Reduced acceptor (R09884, EC 1.3.99.4)
* Delta4-Dafachronic acid <=> Androstenedione (R09919)
* 5-Androstene-3,17-dione <=> Androstenedione (R09955, EC 5.3.3.1)
* 5alpha-Androstane-3,17-dione + NADP+ <=> Androstenedione + NADPH + H+ (R10242, EC 1.3.1.22)
* Androstenedione + 3 Oxygen + 3 [Reduced NADPH---hemoprotein reductase] <=> Estrone + Formate + 4 H2O + 3 [Oxidized NADPH---hemoprotein reductase] (R10515, EC 1.14.14.14)
* 17-Hydroxy-3-oxo-4-pregnene-20-carboxyl-CoA <=> Androstenedione + Propanoyl-CoA (R13474, EC 4.1.3.-)

## Pathways
* Steroid hormone biosynthesis (map00140)
* Steroid degradation (map00984)
* Metabolic pathways (map01100)
* Microbial metabolism in diverse environments (map01120)
* Endocrine resistance (map01522)
* Ovarian steroidogenesis (map04913)
* Prolactin signaling pathway (map04917)
* Pathways in cancer (map05200)
* Prostate cancer (map05215)

## Modules
* C19/C18-Steroid hormone biosynthesis, pregnenolone => androstenedione => estrone (M00110)
* C19-Steroid hormone biosynthesis, pregnenolone => testosterone => dihydrotestosterone (M00976)

## Networks
* Steroid hormone biosynthesis (nt06019)
* Nuclear receptor signaling (cancer) (nt06227)
* Prostate cancer (nt06272)

## Classification
* Compounds with biological roles > Steroids > 19-Carbon atoms > Androstane derivatives
* Compounds with biological roles > Hormones and transmitters > Steroid hormones > Androgens
* Lipids > ST  Sterol lipids > ST02 Steroids > ST0202 C19 steroids (androgens) and derivatives
* Phytochemical compounds > Terpenoids > Steroids > Androstane

## Comment
* Same as: D00051

## Cross-references
* CAS: 63-05-8
* PubChem: 3575
* ChEBI: 16422
* LIPIDMAPS: LMST02020007
* KNApSAcK: C00003644
* PDB-CCD: ASD[PDBj]
* NIKKAJI: J38.388K
